Reaction: H2O + Methyl ferulate <-> Methanol + Ferulate (SABIO-RK)

Talaromyces stipitatus: feruloyl esterase (EC 3.1.1.73), faeC (Q70Y21). Source: Production and characterization of the Talaromyces stipitatus feruloyl esterase FAEC in Pichia pastoris: identification of the nucleophilic serine (PMID 12767807).
  - H2O + Methyl ferulate => Ferulate + Methanol; rate law Michaelis-Menten; recombinant; pH 6, 37 °C; kcat/Km(Methyl ferulate) 3.23e+05 M^-1 s^-1, concentration(Methyl ferulate) 2e-05 to 0.001 M, kcat 9.65 s^-1, Km(Methyl ferulate) 4e-05 M